Caption: The de novo purine biosynthetic pathway. It is a ten-step pathway involving the conversion of phosphoribosylpyrophosphate to inosine monophosphate. All substrates and intermediates in the pathway are labeled. The third step is catalyzed by the enzyme glycinamide ribonucleotide transformylase (GAR Tfase). This enzyme is monofunctional in E. coli, but exists as part of a trifunctional protein in mammalian cells. The three activities that are condensed are GAR Tfase, GAR synthase, and AIR synthase. The latter enzymes catalyze step 2 and step 5 of purine biosynthesis. Aminoimidazole ribonucleotide transformylase (AICAR Tfase) catalyzes step 9 and exists as a bifunctional, condensed with the tenth activity of the pathway inosine monophosphate (IMP) cyclohydrolase from E. coli to humans. AICAR Tfase uses the same 10-formyltetrahydrofolate cofactor as GAR Tfase.
Paper: Localization of GAR transformylase in Escherichia  coli and mammalian cells. Lata T. Gooljarsingh, et al. Proc Natl Acad Sci U S A. 2001 Jun 5;98(12):6565-6570. PMC34393, Figure 1
Pathway figure: The de novo purine biosynthetic pathway
